STAGA core complex (SPT3-TAF9-GCN5 acetyltransferase complex)

Organism: Homo sapiens

Subunits:
Histone acetyltransferase KAT2A (KAT2A, UniProt Q92830), EC 2.3.1.48. Functions as a histone acetyltransferase (HAT) to promote transcriptional activation. Acetylation of histones gives a specific tag for epigenetic transcription activation. Has significant histone acetyltransferase activity with core histones, but not with nucleosome core particles. In case of HIV-1 infection, it is recruited by the viral protein Tat. Regulates Tat's transactivating activity and may help inducing chromatin remodeling of proviral genes. Component of the ATAC complex, a complex with histone acetyltransferase activity on histones H3 and H4.
Transcription initiation protein SPT3 homolog (SUPT3H, UniProt O75486). Probable transcriptional activator.
Transcription initiation factor TFIID subunit 9 (TAF9, UniProt Q16594). Essential for cell viability. TAF9 and TAF9B are involved in transcriptional activation as well as repression of distinct but overlapping sets of genes. May have a role in gene regulation associated with apoptosis. TAFs are components of the transcription factor IID (TFIID) complex, the TBP-free TAFII complex (TFTC), the PCAF histone acetylase complex and the STAGA transcription coactivator-HAT complex. TFIID or TFTC are essential for the regulation of RNA polymerase II-mediated transcription.